hsa-miR-6499-5p
Mus musculus, miRTarBase

Content: experimentally tested microRNA to target interactions; genes are those of the organism named

Weak evidence from HITS-CLIP聽, PMID 24038734 (1):
- Vav3 (vav guanine nucleotide exchange factor 3)
